Reaction: Val-Asp-Asp-Asp-Asp-Lys + Trypsin = Trypsinogen + H2O
Not balanced or not checked.
Compounds:
- Val-Asp-Asp-Asp-Asp-Lys (MNXM1099690; sabiorkM:30131)
- Trypsin (MNXM1100284; sabiorkM:5035)
- Trypsinogen (MNXM1100285; sabiorkM:5044), C12H24N3O2*2, charge 1, SMILES [*]N[C@@H](CCCC[NH3+])C(=O)N[C@H](C([*])=O)[C@@H](C)CC
- H2O (WATER; mnx:WATER), H2O, charge 0, SMILES [H]O[H]

The same reaction in each source database:
- SABIO-RK: H2O + Trypsinogen = Trypsin + Val-Asp-Asp-Asp-Asp-Lys

Names: penicillopepsin
EC numbers: 3.4.23.20 (penicillopepsin)
Source identifiers: SABIO-RK 14326
MetaNetX MNXR172212
